MNXR132997: haloalkane dehalogenase

Reaction: H(+) + cyclohexanol + chloride = monochlorocyclohexane + H2O
Mass and charge balanced.
Compounds:
- H(+) (MNXM1; mnx:PROTON), H, charge 1, SMILES [H+]
- cyclohexanol (MNXM3002; chebi:18099), C6H12O, charge 0, SMILES OC1CCCCC1
- chloride (MNXM735978; chebi:17996), Cl, charge -1, SMILES [Cl-]
- monochlorocyclohexane (MNXM62420; chebi:39156), C6H11Cl, charge 0, SMILES ClC1CCCCC1
- H2O (WATER; mnx:WATER), H2O, charge 0, SMILES [H]O[H]
EC numbers: 3.8.1.5 (haloalkane dehalogenase)

The same reaction in each source database:
- SABIO-RK 6853: H2O + Chlorocyclohexane = Cl- + Cyclohexanol
